NDUFS5: pathway-derived functional interactions
Reactome functional interaction network. Organism: Homo sapiens.

- NDUFS5 is acted on by [activation] COQ10A, COQ10B.
- NDUFS5 is functionally linked, without direction, to [same complex, shared input] ACAD9, COA1, ECSIT, MT-ND1, MT-ND2, MT-ND3, MT-ND4, MT-ND5, MT-ND6, NDUFA1, NDUFA10, NDUFA11, NDUFA12, NDUFA13, NDUFA2, NDUFA3, NDUFA5, NDUFA6, NDUFA7, NDUFA8, NDUFA9, NDUFAB1, NDUFAF1, NDUFAF2, NDUFAF3, NDUFAF4, NDUFAF5, NDUFAF6, NDUFAF7, NDUFB1, NDUFB10, NDUFB11, NDUFB2, NDUFB3, NDUFB4, NDUFB5, NDUFB6, NDUFB7, NDUFB8, NDUFB9, NDUFC1, NDUFC2, NDUFS1, NDUFS2, NDUFS3, NDUFS4, NDUFS6, NDUFS7, NDUFS8, NDUFV1, NDUFV2, NDUFV3, TIMMDC1, TMEM126B, TMEM186.